Organisms with evidence: Homo sapiens
Source: MetaCyc
The source copy stores no step order; order and directions below are inferred from shared metabolites.

Steps:
1. UDP-α-D-xylose + a [protein]-L-serine => a 3-O-(β-D-xylosyl)-L-seryl-[protein] + UDP + H+ (EC 2.4.2.26)
   enzyme: protein xylosyltransferase [Homo sapiens], encoded by XYLT1 (Q86Y38); inhibited by heparin (noncompetitive); located in endoplasmic reticulum membrane
   enzyme: protein xylosyltransferase [Homo sapiens], encoded by XYLT2 (UNQ3058/PRO9878)
2. UDP-α-D-galactose + a 3-O-(β-D-xylosyl)-L-seryl-[protein] => a 3-O-[β-D-galactosyl-(1→4)-β-D-xylosyl]-L-seryl-[protein] + H+ + UDP (EC 2.4.1.133)
   enzyme: UDP-galactose:β-xylose β-1,4-galactosyltransferase [Homo sapiens], encoded by B4GALT7 (UNQ748/PRO1478); cofactors: Mn2+; located in Golgi membrane
3. UDP-α-D-galactose + a 3-O-[β-D-galactosyl-(1→4)-β-D-xylosyl]-L-seryl-[protein] => a 3-O-[β-D-galactosyl-(1→3)-β-D-galactosyl-(1→4)-β-D-xylosyl]-L-seryl-[protein] + UDP + H+ (EC 2.4.1.134)
   enzyme: galactosylxylosylprotein 3-β-galactosyltransferase [Homo sapiens], encoded by B3GALT6 (Q96L58); cofactors: Mn2+; located in Golgi membrane
4. UDP-α-D-glucuronate + a 3-O-[β-D-galactosyl-(1→3)-β-D-galactosyl-(1→4)-β-D-xylosyl]-L-seryl-[protein] => UDP + a 3-O-[β-D-GlcA-(1→3)-β-D-Gal-(1→3)-β-D-Gal-(1→4)-β-D-Xyl]-L-seryl-[protein] + H+ (EC 2.4.1.135)
   enzyme: galactosylgalactosylxylosylprotein 3-β-glucuronosyltransferase [Homo sapiens], encoded by B3GAT1 (Q9P2W7), B3GAT2 (Q9NPZ5), B3GAT3 (O94766)
5. UDP-N-acetyl-α-D-galactosamine + a 3-O-[β-D-GlcA-(1→3)-β-D-Gal-(1→3)-β-D-Gal-(1→4)-β-D-Xyl]-L-seryl-[protein] => a 3-O-[β-D-GalNAc-(1→4)-β-D-GlcA-(1→3)-β-D-Gal-(1→3)-β-D-Gal-(1→4)-β-D-Xyl]-L-seryl-[protein] + H+ + UDP (EC 2.4.1.174)
   enzyme: glucuronylgalactosylproteoglycan 4-β-N-acetylgalactosaminyltransferase [Homo sapiens], encoded by CSGALNACT1 (UNQ656/PRO1287), CSGALNACT2 (PRO0082); located in Golgi membrane
6. UDP-α-D-glucuronate + a 3-O-[β-D-GalNAc-(1→4)-β-D-GlcA-(1→3)-β-D-Gal-(1→3)-β-D-Gal-(1→4)-β-D-Xyl]-L-seryl-[protein] => a 3-O-[β-D-GlcA-(1→3)-β-D-GalNAc-(1→4)-β-D-GlcA-(1→3)-β-D-Gal-(1→3)-β-D-Gal-(1→4)-β-D-Xyl]-L-seryl-[protein] + UDP + H+ (EC 2.4.1.226)
   enzyme: N-acetylgalactosaminyl-proteoglycan 3-β-glucuronosyltransferase [Homo sapiens], encoded by CHSY3 (Q70JA7), CHSY1 (UNQ756/PRO1487); cofactors: Mn2+; located in Golgi membrane
   enzyme: chondroitin sulfate 3-β-glucuronosyltransferase [Homo sapiens], encoded by CHPF2 (UNQ299/PRO339); located in Golgi membrane
   enzyme: N-acetylgalactosaminyl-proteoglycan 3-β-glucuronosyltransferase [Homo sapiens], encoded by CHPF (UNQ651/PRO1281); located in Golgi membrane
7. UDP-N-acetyl-α-D-galactosamine + a 3-O-[β-D-GlcA-(1→3)-β-D-GalNAc-(1→4)-β-D-GlcA-(1→3)-β-D-Gal-(1→3)-β-D-Gal-(1→4)-β-D-Xyl]-L-seryl-[protein] => a 3-O-[β-D-GalNAc-(1→4)-β-D-GlcA-(1→3)-β-D-GalNAc-(1→4)-β-D-GlcA-(1→3)-β-D-Gal-(1→3)-β-D-Gal-(1→4)-β-D-Xyl]-L-seryl-[protein] + H+ + UDP (EC 2.4.1.175)
   enzyme: glucuronosyl-N-acetylgalactosaminyl-proteoglycan 4-β-N-acetylgalactosaminyltransferase [Homo sapiens], encoded by CHSY1 (UNQ756/PRO1487), CHSY3 (Q70JA7); cofactors: Mn2+; located in Golgi membrane
   enzyme: glucuronylgalactosylproteoglycan 4-β-N-acetylgalactosaminyltransferase [Homo sapiens], encoded by CSGALNACT1 (UNQ656/PRO1287), CSGALNACT2 (PRO0082); located in Golgi membrane
   enzyme: glucuronosyl-N-acetylgalactosaminyl-proteoglycan 4-β-N-acetylgalactosaminyltransferase [Homo sapiens], encoded by CHPF (UNQ651/PRO1281); located in Golgi membrane
8. chondroitin-[core protein] => a [dermatan] containing α-L-iduronate (EC 5.1.3.19)
   enzyme: chondroitin-glucuronate 5-epimerase [Homo sapiens], encoded by DSE (Q9UL01)
9. a [dermatan] containing α-L-iduronate + 3'-phosphoadenylyl-sulfate => [dermatan sulfate] containing 4-O-sulfo-N-acetyl-D-galactosamine + adenosine 3',5'-bisphosphate + H+ (EC 2.8.2.35)
   enzyme: dermatan 4-sulfotransferase [Homo sapiens], encoded by CHST14 (UNQ1925/PRO4400)
10. [dermatan sulfate] containing 4-O-sulfo-N-acetyl-D-galactosamine + 3'-phosphoadenylyl-sulfate => dermatan sulfate + adenosine 3',5'-bisphosphate + H+ (EC 2.8.2.-)
   no enzyme is linked to this step in the database
11. a [dermatan] containing α-L-iduronate + 3'-phosphoadenylyl-sulfate => [dermatan-sulfate] containing 2-O-sulfo-α-L-iduronate + adenosine 3',5'-bisphosphate + H+ (EC 2.8.2.-)
   enzyme: [dermatan sulfate]-L-iduronyl 2-Osulfotransferase [Homo sapiens], encoded by UST (Q9Y2C2)
   follows step 8
12. [dermatan-sulfate] containing 2-O-sulfo-α-L-iduronate + 3'-phosphoadenylyl-sulfate => dermatan sulfate + adenosine 3',5'-bisphosphate + H+ (EC 2.8.2.35)
   no enzyme is linked to this step in the database
13. dermatan sulfate + 3'-phosphoadenylyl-sulfate => [dermatan sulfate] containing 4,6-di-O-sulfo-N-acetyl-D-galactosamine + adenosine 3',5'-bisphosphate + H+ (EC 2.8.2.33)
   enzyme: [dermatan]-N-acetylgalactosamine 4-sulfate 6-O-sulfotransferase [Homo sapiens], encoded by CHST15 (Q7LFX5)
   follows step 10

Genes (17): XYLT1, XYLT2, B4GALT7, B3GALT6, B3GAT1, B3GAT2, B3GAT3, CSGALNACT1, CSGALNACT2, CHSY3, CHSY1, CHPF2, CHPF, DSE, CHST14, UST, CHST15

The pathway described above is: superpathway of dermatan sulfate biosynthesis

Identifier: PWY-6571
Pathway class: Glycosaminoglycan Biosynthesis
Sub-pathways: glycosaminoglycan-protein linkage region biosynthesis; chondroitin biosynthesis; dermatan sulfate biosynthesis
Expected taxonomic range: Metazoa
